methylglyoxal synthase (EC 4.2.3.3): catalytic mechanism

Methylglyoxyl synthase catalyses the first reaction in the methylglyoxyl bypass of the Embden-Myerhoff pathway (glycolysis), the conversion of dihydroxyacetone phosphate into methylglyoxal and orthophosphate. The physiological benefits of this are yet to be understood as the final product of methylglyoxal synthase is cytotoxic in small quantities and has been shown to be mutagenic and to interfere with de novo protein and nucleic acid synthesis. The intermediate, D-lactoylglutathione is also toxic in millimolar quantities, interfering with intermediate filament synthesis. The methylglyoxyl bypass system is inhibited allosterically by phosphate suggesting that is only functions in times of phosphate deprivation although more recent data imply that it may facilitate the transition between conditions of high and low phosphate. There is much interest in this enzyme for two reasons: firstly it has been implicated in diabetic complications and secondly due to its ability to metabolise anti-cancer drugs rendering treatments ineffective.
Reference protein: Methylglyoxal synthase, mgsA (P0A731) of Escherichia coli (strain K12)
Reaction: glycerone phosphate(2-) (CHEBI:57642) => hydrogenphosphate (CHEBI:43474) + methylglyoxal (CHEBI:17158)

Catalytic residues:
- Arg107 (Arg107 in PDB 1b93 chain C, CATH 3.40.50.1380): electrostatic stabiliser, hydrogen bond donor
- His19 (His19 in PDB 1b93 chain A, CATH 3.40.50.1380): electrostatic stabiliser, hydrogen bond acceptor, hydrogen bond donor, proton acceptor, proton donor
- Asp71 (Asp71 in PDB 1b93 chain A, CATH 3.40.50.1380): hydrogen bond acceptor, hydrogen bond donor, proton acceptor, proton donor
- Asp91 (Asp91 in PDB 1b93 chain A, CATH 3.40.50.1380): activator, electrostatic stabiliser, hydrogen bond acceptor
- His98 (His98 in PDB 1b93 chain A, CATH 3.40.50.1380): hydrogen bond acceptor, hydrogen bond donor, proton acceptor, proton donor
- Asp101 (Asp101 in PDB 1b93 chain A, CATH 3.40.50.1380): activator, electrostatic stabiliser, hydrogen bond acceptor, repulsive charge-charge interaction
- Gly66 (Gly66 in PDB 1b93 chain A, CATH 3.40.50.1380), main-N: electrostatic stabiliser, hydrogen bond donor, steric role

Mechanism proposal 1 (rating 3 of 3): The first step of the reaction mechanism involves the stereospecific abstraction of the C3 hydrogen of the substrate to form a common enediol enzyme intermediate. Asp71 abstracts a proton from the substrate whilst His98 protonates the ene-diol. His19 then abstracts the hydroxyl proton to initiate the phosphate elimination. Numerous other ligands stabilise intermediates formed in the active site.
Step 1. Asp71 deprotonates the terminal CH2, initiating a double bond rearrangement to form the enol-form of the substrate, with concomitant deprotonation of His98.
Step 2. His19 deprotonates the terminal alcohol group, initiating double bond rearrangement and the elimination of the phosphate group.
Step 3. His98 deprotonates His19 and the phosphate group is assumed to deprotonate Asp71 in an inferred step that returns the enzyme to its active state.
Step 4. The final tautomerisation occurs outside of the enzyme active site.
Chemical components: intermediate terminated, inferred reaction step, bimolecular elimination, overall product formed, native state of enzyme regenerated, intermediate collapse, assisted keto-enol tautomerisation, dephosphorylation, overall reactant used, intermediate formation, reaction occurs outside the enzyme, proton transfer
References: The crystal structure of methylglyoxal synthase from Escherichia coli (PMID:10368300); Mirroring Perfection: The Structure of Methylglyoxal Synthase Complexed with the Competitive Inhibitor 2-Phosphoglycolate† (PMID:10715115); Mutagenic Studies on Histidine 98 of Methylglyoxal Synthase: Effects on Mechanism and Conformational Change†,‡ (PMID:15049687); Mechanistic implications of methylglyoxal synthase complexed with phosphoglycolohydroxamic acid as observed by X-ray crystallography and NMR spectroscopy. (PMID:11389594); Identification of Catalytic Bases in the Active Site ofEscherichia coliMethylglyoxal Synthase: Cloning, Expression, and Functional Characterization of Conserved Aspartic Acid Residues† (PMID:9665712); doi:10.1021/ja027063x
